microRNA: hsa-miR-615-5p
Species: Homo sapiens
Database: DIANA-TarBase

Experimentally supported targets (41):
AHNAK, BAG3, BLOC1S4, BTG2, CCDC80, CD44, CDCP1, CIRBP, EDEM1, FGF5, FN1, GLUL, HNRNPF, HPCAL1, HSPB1, HUWE1, KCTD2, KEAP1, KLF6, LARP1, LPAR1, MAPKAP1, MCM3AP, MMP14, NCOR2,
NEDD9, PHLDA3, PLEC, PLXNB2, PRPF8, RGMB, RIN2, RPRD2, SETD2, SPHK1, STK10, SUSD6, TNFSF9, TNS1, WWC3, ZFP36
